MNXR195062: reaction in the MetaNetX namespace

Reaction: dodecanoyl-CoA + Z-Lys-OMe = N6-Lauroyl Z-Lys-OMe + CoA
Not balanced or not checked.
Compounds:
- dodecanoyl-CoA (MNXM1092909; chebi:57375), C33H54N7O17P3S, charge -4, SMILES CCCCCCCCCCCC(=O)SCCNC(=O)CCNC(=O)[C@H](O)C(C)(C)COP(=O)([O-])OP(=O)([O-])OC[C@H]1O[C@@H](N2C=NC3=C2N=CN=C3N)[C@H](O)[C@@H]1OP(=O)([O-])[O-]
- Z-Lys-OMe (MNXM1137373; sabiorkM:31821)
- N6-Lauroyl Z-Lys-OMe (MNXM1137372; sabiorkM:31820)
- CoA (MNXM727276; chebi:57287), C21H32N7O16P3S, charge -4, SMILES CC(C)(COP(=O)([O-])OP(=O)([O-])OC[C@H]1O[C@@H](N2C=NC3=C2N=CN=C3N)[C@H](O)[C@@H]1OP(=O)([O-])[O-])[C@@H](O)C(=O)NCCC(=O)NCCS
EC numbers: 2.3.1

The same reaction in each source database:
- SABIO-RK 15662: Lauroyl-CoA + Z-Lys-OMe = Coenzyme A + N6-Lauroyl Z-Lys-OMe
